monoterpene biosynthesis

Organism: Arabidopsis thaliana
Source: AraCyc PMN 17

Identifier: PWY-3041
Pathway class: Monoterpenoid Biosynthesis; Generation of Precursor Metabolite and Energy
Linked pathways: geranyl pyrophosphate -> geranyl pyrophosphate biosynthesis
References: PMID 15299125, 10441373, 9442047, 12214699, 22895337

Summary:
Supporting evidence for this pathway in Arabidopsis thaliana col: The expected taxonomic range of the pathway includes Arabidopsis thaliana col, and, enzyme(s) that catalyzes one or more of the key reactions in this pathway were predicted in Arabidopsis thaliana col. Summary from MetaCyc: General Background Terpenes comprise a very large class of plant secondary metabolites that serves a variety of different functions in basic and specialized metabolism. The majority of these compounds are likely to operate as direct defense agents because they often exhibit toxic and deterrent effects against plant pathogens and herbivores. However, since all monoterpenes, many sesquiterpenes and a few diterpenes have high vapor pressure at ambient temperature and volatize easily, these compounds could also act at a distance from the plant, serving as attractants or deterrents for pollinators and herbivores, or as signals released after damage by herbivores to attract their predators and parasitoids. In fact, volatile monterpenes and sesquiterpenes have frequently been shown to be emitted from flowers and other aerial parts of the plant, and their release is often developmentally regulated or induced by damage [PMID 12724546, 15310830, 14756770]. Curiously,volatile monoterpenes and sesquiterpenes have also been reported to be synthesized and accumulated in roots and rhizomes of various plant species [PMID 12214699]. As a consequence of their antimicrobial and antiherbivore activity, these substances may serve as direct defenses of below-ground tissue when they accumulate. Structural Information Monoterpenes contain a 10-carbon backbone and are all synthesized from the common precursor geranyl diphosphate by the action of various monoterpene synthases. One characteristic feature of most terpene synthases (TPSs; monoterpenes, diterpenes, sesquiterpenes) is the formation of multiple products from a single substrate [PMID 9442047]. Comparative sequence analyses have shown that, within the same plant genome, TPSs making different products may be more similar to each other than TPSs making the same product in different species. Commercial Uses There is an increasing need to find sustainable and renewable liquid fuels in the face of concerns over energy security and global petroleum supply. Monoterpenes are currently being exploited to determine their feasibilty as alternative fuels. Several isoprenoid based biofuels have shown great potential so far. Of these, pinene and limonene have recently been highlighted [PMID 22895337]. Pinene can be dimerized to yield a high density fuel and limonene is a natural potential biofuel. 1,8-cineole can be used in an 8:1 blend with gasoline.

Reaction steps:
1. geranyl pyrophosphate => (-)-β-pinene + pyrophosphate (EC 4.2.3.120; RXN-5107)
   enzyme: (-)-(1S,5S)-β-pinene synthase, encoded by TPS-Cin (AT3G25820); evidence: PMID 15299125. Note: The main product of the conversion of geranyl-PP by TPS-Cin is the monoterpene 1,8-cineole (52%). This enzyme is however also able to calalyze the biosynthesis of several additional monoterpenes, albeit in minor quantities: sabinene (14.5%), myrcene (13.3%), β-pinene (7.8%), limonene (4%), α-terpineol (2.4%), α-pinene (1.9%), terpinolene (0.8%) and α-thujene (0.6%) [PMID 15299125].
   enzyme: pinene synthase, encoded by AT3G25810
   enzyme: 1,8-cineole synthase, encoded by AT3G25830
2. geranyl pyrophosphate => (4S)-limonene + pyrophosphate (EC 4.2.3.16; 4.2.3.16-RXN)
   enzyme: limonene synthase, encoded by TPS-Cin (AT3G25820); evidence: PMID 15299125. Note: The main product of the conversion of geranyl-PP by TPS-Cin is the monoterpene 1,8-cineole (52%). This enzyme is however also able to calalyze the biosynthesis of several additional monoterpenes, albeit in minor quantities: sabinene (14.5%), myrcene (13.3%), β-pinene (7.8%), limonene (4%), α-terpineol (2.4%), α-pinene (1.9%), terpinolene (0.8%) and α-thujene (0.6%) [PMID 15299125].
   enzyme: limonene synthase, encoded by TPS10 (AT2G24210); evidence: PMID 10700382. Note: Partial protein lacking the first 36 amino acids of the polypeptide. These 36 acids are postulated to be part of the targeting signal. Therefore the truncation does not affect the mature protein studied in E.coli [PMID 10700382]. β-Myrcene is the main conversion product catalyzed by TPS10 (56%), followed by (E)-β-ocimene (20%) and minor amounts of cyclic monoterpenes (each less than 5%): limonene, 2-carene and tricyclene [PMID 10700382].
   enzyme: (4S)-limonene synthase, encoded by AT3G25810, AT5G24350
   enzyme: 1,8-cineole synthase, encoded by AT3G25830
3. geranyl pyrophosphate => (E)-β-ocimene + pyrophosphate (EC 4.2.3.106; RXN-5109)
   enzyme: (E)-β-ocimene synthase, encoded by TPS-Cin (AT3G25820); evidence: PMID 15299125. Note: The main product of the conversion of geranyl-PP by TPS-Cin is the monoterpene 1,8-cineole (52%). This enzyme is however also able to calalyze the biosynthesis of several additional monoterpenes, albeit in minor quantities: sabinene (14.5%), myrcene (13.3%), β-pinene (7.8%), limonene (4%), α-terpineol (2.4%), α-pinene (1.9%), terpinolene (0.8%) and α-thujene (0.6%) [PMID 15299125].
   enzyme: (E)-β-ocimene, encoded by TPS10 (AT2G24210); evidence: PMID 10700382. Note: Partial protein lacking the first 36 amino acids of the polypeptide. These 36 acids are postulated to be part of the targeting signal. Therefore the truncation does not affect the mature protein studied in E.coli [PMID 10700382]. β-Myrcene is the main conversion product catalyzed by TPS10 (56%), followed by (E)-β-ocimene (20%) and minor amounts of cyclic monoterpenes (each less than 5%): limonene, 2-carene and tricyclene [PMID 10700382].
   enzyme: (E)-β-ocimene synthase, encoded by AT3G25810
   enzyme: (E)-beta-ocimene synthase, encoded by AT3G25830
   enzyme: (E)-β-ocimene synthase, encoded by TPS03 (AT4G16740); evidence: PMID 20463089, 12624761. Note: The TPS03 terpene synthase from the Col ecotype of Arabidopsis thaliana is a multifunctional enzyme capable of acting on both geranyl pyrophosphate and (2E,6E)-farnesyl pyrophosphate during in vitro assays. However, it appears that the enzyme has more activity as an (E,E)-α-farnesene synthase in vivo. This may be due to substrate availability based on the subcellular localization of the enzyme. TPS03 does not have any putative N-terminal plastid transit peptide that would direct it to the choloroplast, nor does it have any other obvious motifs that would cause it to be targeted to another organelle. In fact, a cytoplasmic localization was suggested by a GFP fusion protein containing the first 50 amino acids of TPS03. The pools of the (E,E)-α-farnesene precursor (2E,6E)-farnesyl pyrophosphate derived from the methylerythritol phosphate pathway I are much higher in the chloroplast than the pools of FPP [PMID 20463089]. Transcripts for the TPS03 gene are upregulated in Col leaves following treatment with the jasmonic acid mimic coronalon or in response to the insect Plutella xylostella. TPS03 transcripts can also be detected in flowers [PMID 20463089]. Maximum enzyme activity was achieved in the presence of Mg2+, whereas 40 mM K+ did not influence enzymatic activity [PMID 20463089]. Interestingly, two different ecotypes of Arabidopsis thaliana show genetic and enzymatic changes at this locus. The Ws ecotype encodes a non-functional protein at the corresponding locus and produces a different range of volatile emissions [PMID 20463089]. On the other hand, a very similar protein is encoded in the genome of the C24 ecotype of Arabidopsis thaliana. It differs only at one amino acid, with a phenylalanine replacing serine 267 in the Col protein sequence. However, its substrate specificity seems quite different [PMID 20463089]. E-β-ocimene is the main product generated by the C24 TPS03 enzyme (94%). Trace amounts of the related acyclic monoterpenes (Z)-β-ocimene (4%) and myrcene (2%) were also found to be synthesized [PMID 12624761]. However, in marked contrast to the Col TPS03 enzyme, the C24 TPS03 does not appear to have (E,E)-α-farnesene synthase activity [PMID 12624761, 20463089]. The pI of the Ws version of the protein was determined to be 6.65 [PMID 12624761]. A partial sequence for the C24 ecotype sequence can be obtained at UniProt.
4. geranyl pyrophosphate => (-)-α-pinene + pyrophosphate (EC 4.2.3.119; RXN-5106)
   enzyme: α-pinene synthase, encoded by TPS-Cin (AT3G25820); evidence: PMID 15299125. Note: The main product of the conversion of geranyl-PP by TPS-Cin is the monoterpene 1,8-cineole (52%). This enzyme is however also able to calalyze the biosynthesis of several additional monoterpenes, albeit in minor quantities: sabinene (14.5%), myrcene (13.3%), β-pinene (7.8%), limonene (4%), α-terpineol (2.4%), α-pinene (1.9%), terpinolene (0.8%) and α-thujene (0.6%) [PMID 15299125].
   enzyme: pinene synthase, encoded by AT3G25810
   enzyme: 1,8-cineole synthase, encoded by AT3G25830
5. geranyl pyrophosphate => sabinene + pyrophosphate (EC 4.2.3; RXN-5103)
   enzyme: (-)-(1S)-sabinene synthase, encoded by TPS-Cin (AT3G25820); evidence: PMID 15299125. Note: The main product of the conversion of geranyl-PP by TPS-Cin is the monoterpene 1,8-cineole (52%). This enzyme is however also able to calalyze the biosynthesis of several additional monoterpenes, albeit in minor quantities: sabinene (14.5%), myrcene (13.3%), β-pinene (7.8%), limonene (4%), α-terpineol (2.4%), α-pinene (1.9%), terpinolene (0.8%) and α-thujene (0.6%) [PMID 15299125].
   enzyme: sabinene synthase, encoded by AT3G25810
6. geranyl pyrophosphate => terpinolene + pyrophosphate (EC 4.2.3.113; RXN-5108)
   enzyme: terpinolene synthase, encoded by TPS-Cin (AT3G25820); evidence: PMID 15299125. Note: The main product of the conversion of geranyl-PP by TPS-Cin is the monoterpene 1,8-cineole (52%). This enzyme is however also able to calalyze the biosynthesis of several additional monoterpenes, albeit in minor quantities: sabinene (14.5%), myrcene (13.3%), β-pinene (7.8%), limonene (4%), α-terpineol (2.4%), α-pinene (1.9%), terpinolene (0.8%) and α-thujene (0.6%) [PMID 15299125].
   enzyme: 1,8-cineole synthase, encoded by AT3G25830
   enzyme: terpinolene synthase, encoded by AT3G29410
   follows step 1
7. geranyl pyrophosphate => (+)-camphene + pyrophosphate (EC 4.2.3.116; RXN-8576)
   no enzyme is linked to this step in the database
8. geranyl pyrophosphate + H2O => 1,8-cineole + pyrophosphate (EC 4.2.3.108; RXN-12980)
   enzyme: 1,8-cineole synthase, encoded by TPS-Cin (AT3G25820); evidence: PMID 15299125. Note: The main product of the conversion of geranyl-PP by TPS-Cin is the monoterpene 1,8-cineole (52%). This enzyme is however also able to calalyze the biosynthesis of several additional monoterpenes, albeit in minor quantities: sabinene (14.5%), myrcene (13.3%), β-pinene (7.8%), limonene (4%), α-terpineol (2.4%), α-pinene (1.9%), terpinolene (0.8%) and α-thujene (0.6%) [PMID 15299125].
   enzyme: 1,8-cineole synthase, encoded by AT3G25830
9. geranyl pyrophosphate => (Z)-β-ocimene + pyrophosphate (EC 4.2.3.228; RXN-5123)
   no enzyme is linked to this step in the database
10. geranyl pyrophosphate => β-myrcene + pyrophosphate (EC 4.2.3.15; RXN-5110)
   enzyme: myrcene synthase, encoded by AT1G70080, AT3G25810
   enzyme: myrcene synthase, encoded by TPS-Cin (AT3G25820); evidence: PMID 15299125. Note: The main product of the conversion of geranyl-PP by TPS-Cin is the monoterpene 1,8-cineole (52%). This enzyme is however also able to calalyze the biosynthesis of several additional monoterpenes, albeit in minor quantities: sabinene (14.5%), myrcene (13.3%), β-pinene (7.8%), limonene (4%), α-terpineol (2.4%), α-pinene (1.9%), terpinolene (0.8%) and α-thujene (0.6%) [PMID 15299125].
   enzyme: myrcene synthase, encoded by TPS10 (AT2G24210); evidence: PMID 10700382. Note: Partial protein lacking the first 36 amino acids of the polypeptide. These 36 acids are postulated to be part of the targeting signal. Therefore the truncation does not affect the mature protein studied in E.coli [PMID 10700382]. β-Myrcene is the main conversion product catalyzed by TPS10 (56%), followed by (E)-β-ocimene (20%) and minor amounts of cyclic monoterpenes (each less than 5%): limonene, 2-carene and tricyclene [PMID 10700382].
   enzyme: myrcene synthase//(E)-beta-ocimene synthase, encoded by AT3G25830

Genes (7): TPS-CIN, AT3G25810, TPS10, AT5G24350, TPS03, AT3G29410, AT1G70080
